Organism: Homo sapiens
Source: Ramilowski location, location

Members (31):
- ATP8A1, AZU1, CARHSP1, CEP20, CLC, CMA1, CPEB1, DDX1, EPX, GZMA, GZMB, GZMH, GZMK, GZMM, LTF, MBNL1, MEX3B, MMP8, NF2, PADI4, PCM1, PDGFC, PLBD1, PRG3, RBM4, RNASE2, SERPINB1, TIA1, TIAL1, VTI1B, YBX1

Category: cytoplasmic granule